MNXR166819: reaction in the MetaNetX namespace

Reaction: 2 a 1-acyl-sn-glycero-3-phosphocholine = a 1,2-diacyl-sn-glycero-3-phosphocholine + sn-glycerol 3-phosphocholine
Not balanced or not checked.

The same reaction in each source database:
- Rhea 32991: 2 a 1-acyl-sn-glycero-3-phosphocholine = sn-glycerol 3-phosphocholine + a 1,2-diacyl-sn-glycero-3-phosphocholine
